siamenoside I + UDP-alpha-D-glucose = mogroside VX + UDP + H(+)
Rhea reaction RHEA:81975

Left side:
- siamenoside I: CHEBI:228908; formula C54H92O24, charge 0; SMILES C[C@H](CC[C@@H](O[C@@H]1O[C@H](CO[C@@H]2O[C@H](CO)[C@@H](O)[C@H](O)[C@H]2O)[C@@H](O)[C@H](O)[C@H]1O[C@@H]1O[C@H](CO)[C@@H](O)[C@H](O)[C@H]1O)C(C)(C)O)[C@H]1CC[C@@]2(C)[C@@H]3CC=C4[C@@H](CC[C@H](O[C@@H]5O[C@H](CO)[C@@H](O)[C@H](O)[C@H]5O)C4(C)C)[C@]3(C)[C@H](O)C[C@]12C
- UDP-alpha-D-glucose [UDP-α-D-glucose(2−)]: CHEBI:58885; formula C15H22N2O17P2, charge -2; SMILES O=c1ccn([C@@H]2O[C@H](COP(=O)([O-])OP(=O)([O-])O[C@H]3O[C@H](CO)[C@@H](O)[C@H](O)[C@H]3O)[C@@H](O)[C@H]2O)c(=O)[nH]1
Right side:
- mogroside VX: CHEBI:232054; formula C60H102O29, charge 0; SMILES C[C@H](CC[C@@H](O[C@@H]1O[C@H](CO[C@@H]2O[C@H](CO)[C@@H](O)[C@H](O)[C@H]2O)[C@@H](O)[C@H](O)[C@H]1O[C@@H]1O[C@H](CO)[C@@H](O)[C@H](O)[C@H]1O)C(C)(C)O)[C@H]1CC[C@@]2(C)[C@@H]3CC=C4[C@@H](CC[C@H](O[C@@H]5O[C@H](CO)[C@@H](O)[C@H](O)[C@H]5O[C@@H]5O[C@H](CO)[C@@H](O)[C@H](O)[C@H]5O)C4(C)C)[C@]3(C)[C@H](O)C[C@]12C
- UDP [UDP(3−)]: CHEBI:58223; formula C9H11N2O12P2, charge -3; SMILES O=c1ccn([C@@H]2O[C@H](COP(=O)([O-])OP(=O)([O-])[O-])[C@@H](O)[C@H]2O)c(=O)[nH]1
- H(+) [hydron]: CHEBI:15378; formula H, charge 1; SMILES [H+]
Reaction SMILES (left to right): [H][C@@]12CC=C3C(C)(C)[C@@H](O[C@@H]4O[C@H](CO)[C@@H](O)[C@H](O)[C@H]4O)CC[C@@]3([H])[C@]1(C)[C@H](O)C[C@@]1(C)[C@@]2(C)CC[C@]1([H])[C@H](C)CC[C@@H](O[C@@H]1O[C@H](CO[C@@H]2O[C@H](CO)[C@@H](O)[C@H](O)[C@H]2O)[C@@H](O)[C@H](O)[C@H]1O[C@@H]1O[C@H](CO)[C@@H](O)[C@H](O)[C@H]1O)C(C)(C)O.O=C1C=CN([C@@H]2O[C@H](COP(=O)([O-])OP(=O)([O-])O[C@H]3O[C@H](CO)[C@@H](O)[C@H](O)[C@H]3O)[C@@H](O)[C@H]2O)C(=O)N1>>[H][C@@]12CC=C3C(C)(C)[C@@H](O[C@@H]4O[C@H](CO)[C@@H](O)[C@H](O)[C@H]4O[C@@H]4O[C@H](CO)[C@@H](O)[C@H](O)[C@H]4O)CC[C@@]3([H])[C@]1(C)[C@H](O)C[C@@]1(C)[C@@]2(C)CC[C@]1([H])[C@H](C)CC[C@@H](O[C@@H]1O[C@H](CO[C@@H]2O[C@H](CO)[C@@H](O)[C@H](O)[C@H]2O)[C@@H](O)[C@H](O)[C@H]1O[C@@H]1O[C@H](CO)[C@@H](O)[C@H](O)[C@H]1O)C(C)(C)O.O=C1C=CN([C@@H]2O[C@H](COP(=O)([O-])OP(=O)([O-])[O-])[C@@H](O)[C@H]2O)C(=O)N1.[H+]
Status: approved, chemically balanced.

Literature: PMID:36248741
